Reaction: RCH2NH2 + O2 + H2O = an aldehyde + NH4(+) + H2O2
Not balanced or not checked.

The same reaction in each source database:
- KEGG: RCH2NH2 + H2O + Oxygen <=> Aldehyde + Ammonia + Hydrogen peroxide

Names: RCH2NH2:oxygen oxidoreductase (deaminating) (copper-containing); primary-amine oxidase
EC numbers: 1.4.3.21 (primary-amine oxidase)
Source identifiers: KEGG R01853
MetaNetX MNXR197826
